Far1 (MGI:MGI:1914670)
GO-CAM causal activity model. Organism: Mus musculus.

Annotated activities:
- Far1 has alcohol-forming very long-chain fatty acyl-CoA reductase (NADP+) activity [direct assay: PMID 15220348]
Other statements:
- Far1 (located in peroxisome) [direct assay: PMID 15220348]